CXCR3: innate immunity interactions
Curated in InnateDB. Organism: Homo sapiens.

- CCL20 physically associates with CXCR3 (physical association; CXCR3 DNA). competition binding, epithelial cell, ovary cell line, PMID 9660793
- CCL7 physically associates with CXCR3 (physical association; CCL7 RNA, CXCR3 DNA). competition binding, epithelial cell, ovary cell line, PMID 9660793
- CXCL10 directly interacts with CXCR3 (direct interaction; CXCR3 DNA). competition binding, pre-B cell, PMID 12571234
- CXCL10 physically associates with CXCR3 (physical association; CXCR3 DNA). competition binding, endothelial cell, mammary gland, PMID 12782716
- CXCL11 physically associates with CXCR3 (physical association; CXCR3 DNA). detection by mass spectrometry, keratinocyte, PMID 10233762
- CXCL11 physically associates with CXCR3 (physical association; CXCR3 DNA). nuclear magnetic resonance, PMID 15273303; saturation binding, epithelial cell, embryonic kidney cell line, PMID 9625760; competition binding, endothelial cell, mammary gland, PMID 12782716
- CXCL12 physically associates with CXCR3 (physical association; CXCR3 DNA). competition binding, epithelial cell, ovary cell line, PMID 9660793
- CXCL13 physically associates with CXCR3 (physical association; CXCR3 DNA). scintillation proximity assay, pro-B cell, peripheral blood, PMID 11554781
- CXCL9 physically associates with CXCR3 (physical association; CXCR3 DNA). competition binding, endothelial cell, mammary gland, PMID 12782716; competition binding, epithelial cell, ovary cell line, PMID 9660793
- Cxcl10 directly interacts with CXCR3 (direct interaction; CXCR3 DNA). competition binding, pre-B cell, PMID 12571234
- GATA3 physically associates with the CXCR3 gene (physical association; CXCR3 DNA). chromatin immunoprecipitation assay, T-helper 1 cell, peripheral blood, PMID 23232398
- GATA3 physically associates with the CXCR3 gene (physical association; CXCR3 DNA). chromatin immunoprecipitation assay, T-helper 2 cell, peripheral blood, PMID 23232398
- PF4 physically associates with CXCR3 (physical association; CXCR3 DNA). competition binding, endothelial cell, mammary gland, PMID 12782716
- TBX21 (T-bet) physically associates with the CXCR3 gene (physical association; CXCR3 DNA). chromatin immunoprecipitation assay, T-helper 1 cell, peripheral blood, PMID 23232398